# hsa-miR-6861-5p

Organism: Homo sapiens
Source: miRTarBase
Content: experimentally tested microRNA to target interactions; genes are those of the organism named

Weak evidence from HITS-CLIP, PMID 19536157 (5):
- MT1A (metallothionein 1A)
- HAUS2 (HAUS augmin like complex subunit 2)
- RPTN (repetin)
- PSME3 (proteasome activator subunit 3)
- PER2 (period circadian regulator 2)

Weak evidence from HITS-CLIP, PMID 23313552 (2):
- MED28 (mediator complex subunit 28)
- POLR3F (RNA polymerase III subunit F)

Weak evidence from HITS-CLIP, PMID 23824327 (14):
- BCL10 (BCL10 immune signaling adaptor)
- LETM2 (leucine zipper and EF-hand containing transmembrane protein 2)
- CCDC141 (coiled-coil domain containing 141)
- JAK3 (Janus kinase 3)
- KIAA1210 (KIAA1210)
- ZBTB3 (zinc finger and BTB domain containing 3)
- FASN (fatty acid synthase)
- PLXNA3 (plexin A3)
- EMCN (endomucin)
- NIPA1 (NIPA magnesium transporter 1)
- NPR1 (natriuretic peptide receptor 1)
- BBS1 (Bardet-Biedl syndrome 1)
- DHX33 (DEAH-box helicase 33)
- ZNF610 (zinc finger protein 610)

Weak evidence from HITS-CLIP, PMID 28735896 (1):
- MYH15 (myosin heavy chain 15)

Weak evidence from PAR-CLIP, PMID 20371350 (1):
MRPL36

Weak evidence from PAR-CLIP, PMID 21572407 (6):
CC2D2A KLHL15 SIGLEC9 UBXN2A PRRG4 ZNF280B

Weak evidence from PAR-CLIP, PMID 22012620 (6):
BRD7, BUB1, LYVE1, SOD2, SULT1B1, TXK

Weak evidence from PAR-CLIP, PMID 22100165 (3):
OR2A4, PLCXD2, FAM168A

Weak evidence from PAR-CLIP, PMID 23446348 (7):
ONECUT3, CRLF3, PPIP5K2, HDGF, CFAP418, FEM1B, ZNRF2

Weak evidence from PAR-CLIP, PMID 23592263 (4):
DDA1, SOCS1, TNPO2, STIM1

Weak evidence from PAR-CLIP, PMID 24398324 (1):
- CNOT6 (CCR4-NOT transcription complex subunit 6)

Weak evidence from PAR-CLIP, PMID 26701625 (8):
- AMBRA1 (autophagy and beclin 1 regulator 1)
- EGR3 (early growth response 3)
- MLX (MAX dimerization protein MLX)
- MPP2 (MAGUK p55 scaffold protein 2)
- NACC1 (nucleus accumbens associated 1)
- RUSF1 (RUS family member 1)
- TMEM120B (transmembrane protein 120B)
- TPM3 (tropomyosin 3)

Weak evidence from PAR-CLIP, PMID 27292025 (7):
ALDOA AQP6 CARD8 IGSF8 KCNIP3 MBD5 VAMP3
